EC 1.1.1.339: dTDP-6-deoxy-L-talose 4-dehydrogenase (NAD(+))

Class: Oxidoreductases (EC 1.-.-.-) > Acting on the CH-OH group of donors (EC 1.1.-.-) > With NAD(+) or NADP(+) as acceptor (EC 1.1.1.-)
Reaction catalysed:
- dTDP-6-deoxy-beta-L-talose + NAD(+) = dTDP-4-dehydro-beta-L-rhamnose + NADH + H(+)
Rhea reactions: dTDP-6-deoxy-beta-L-talose + NAD(+) = dTDP-4-dehydro-beta-L-rhamnose + NADH + H(+) (RHEA:34447)
Comments:
- The enzyme has been characterized from the bacterium Aggregatibacter actinomycetemcomitans, in which it participates in the biosynthesis of the serotype c-specific polysaccharide antigen.
- Shows no activity with NADP(+).
Pathways recorded on its proteins:
- Bacterial outer membrane biogenesis; LPS O-antigen biosynthesis (1)

Swiss-Prot proteins (1 in 1 organisms):
- Aggregatibacter actinomycetemcomitans (Actinobacillus actinomycetemcomitans) (Haemophilus actinomycetemcomitans): tll (O66256)
